Peptidoglycan recycling in Prochlorococcus marinus (strain MIT 9303)

Class: Cell wall biogenesis

Member: Anhydro-N-acetylmuramic acid kinase, gene anmK (P9303_02531), UniProt A2C698, EC 2.7.1.170
  1,6-anhydro-N-acetyl-beta-muramate + ATP + H2O = N-acetyl-D-muramate 6-phosphate + ADP + H(+) [RHEA:24952]
  Function: Catalyzes the specific phosphorylation of 1,6-anhydro-N-acetylmuramic acid (anhMurNAc) with the simultaneous cleavage of the 1,6-anhydro ring, generating MurNAc-6-P. Is required for the utilization of anhMurNAc either imported from the medium or derived from its own cell wall murein, and thus plays a role in cell wall recycling.
  Evidence for the pathway: by sequence model
